MNXR159573: reaction in the MetaNetX namespace

Reaction: Holo[acp] (MNXM1093092) + Myristoyl-CoA (MNXM1093407) = Myristoyl-[acp] (MNXM1093406) + CoA (MNXM727276)
Not balanced or not checked.
Compounds:
- Holo[acp] (MNXM1093092; biggM:hacp)
- Myristoyl-CoA (MNXM1093407; biggM:myrstcoa)
- Myristoyl-[acp] (MNXM1093406; biggM:myrstacp)
- CoA (MNXM727276; chebi:57287), C21H32N7O16P3S, charge -4, SMILES CC(C)(COP(=O)([O-])OP(=O)([O-])OC[C@H]1O[C@@H](N2C=NC3=C2N=CN=C3N)[C@H](O)[C@@H]1OP(=O)([O-])[O-])[C@@H](O)C(=O)NCCC(=O)NCCS

The same reaction in each source database:
- BiGG MCOAH: Holo[acp] + Myristoyl-CoA = Coenzyme A + Myristoyl-[acp]
